Organism: Homo sapiens

Receptors in cell-cell communication lists:
- EFNB2 (Ephrin-B2): listed by Baccin 2019 (via LIANA), OmniPath ligrecextra; most lists have ligand and receptor the other way round; PMID 15745950

Ligand: GRM1
Protein name: Metabotropic glutamate receptor 1